NRXN3: pathway-derived functional interactions
Reactome functional interaction network. Organism: Homo sapiens.

- NRXN3 is functionally linked, without direction, to [same complex, shared input] APBA1, APBA3, CASK, DBNL, DLG2, DLG3, DLG4, DLGAP1, DLGAP2, DLGAP3, DLGAP4, EPB41, EPB41L2, EPB41L3, EPB41L5, GRM1, GRM5, HOMER1, HOMER2, HOMER3, LIN7A, LIN7B, LIN7C, NLGN1, NLGN2, NLGN3, NLGN4X, NLGN4Y, SHANK1, SHANK2, SHANK3, STX1A, STXBP1, SYT10, SYT12, SYT2, SYT7, SYT9.